Text mining of the figure suggests these Homo sapiens genes: CLPP, LONP1, SIRT3, CDK2, PTEN

Caption: ClpP as a mitochondrial checkpoint in breast cancer subtypes. (A) In MCF7 cells, ClpP upregulation is linked to reduced SIRT3 expression, senescence induction, and downregulation of cyclin E/Cdk2; (B) In BT474 cells, ONC201 induces mitochondrial stress, ISR activation, ROS accumulation, and suppression of cyclin E/Cdk2; (C) In HER2+ breast cancer, ClpP and mitochondrial chaperones promote UPRmt and activation of oncogenic signaling pathways
Paper: Mitochondrial Protease ClpP: Cancer Marker and Drug Target. Domenico Armenise, et al. Pharmaceuticals (Basel). 2025 Oct;18(10). PMC12567467, F12
Pathway figure: ClpP as a mitochondrial checkpoint in breast cancer subtypes
